A pathway in Homo sapiens.

Steps of the pathway (the order is not curated; it follows the arrows of the diagram):
1. RORA -| CEBPB
2. RORA is linked to PPARG
3. CEBPB -| WNT10B
4. CEBPB -> CEBPA
5. CEBPB is linked to CEBPD + KLF5 + EBF1
6. CEBPB -> PPARG
7. WNT10B -> CTNNA1 (dashed line)
8. CTNNA1 -> NR2F2
9. NR2F2 <-> GATA2 (this step inhibits TLE3)
10. CEBPA -> Differentiated adipocyte
11. CEBPA <-> PPARG
12. PPARG -> Differentiated adipocyte
13. PPARG <-> NR1H3
14. NR1H3 -> SREBF1
15. SREBF1 -> PPARG
16. RARA -| CEBPB
17. MECOM -> PPARG
18. GATA3 is linked to NR2F2 (this step inhibits CEBPA)
19. TCF7L1 -> PPARG
20. cAMP -> KLF4
21. cAMP -> CREB1 (dashed line)
22. KLF4 <-> EGR2
23. KLF4 -> CEBPB
24. EGR2 -> CEBPB
25. CREB1 -> CEBPB
26. ZNF423 -> PPARG
27. EBF1 -> PPARG
28. TLE3 -| WNT10B
29. TLE3 -> Differentiated adipocyte
30. DDIT3 -| CEBPB
31. DDIT3 -| CEBPD
32. KLF5 -> PPARG
33. KLF2 -| PPARG
34. Glucocorticoids -> NR3C1 (dashed line)
35. NR3C1 -> CEBPB
36. NR3C1 -> CEBPD
37. NR3C1 -> PPARG
38. KLF15 -> Differentiated adipocyte
39. KLF15 -> PPARG
40. STAT5B -> PPARG
41. IRF4 -| Differentiated adipocyte
42. INS -> CREB1 (dashed line)
43. INS is linked to FOXO1
44. INS -> SREBF1
45. FOXO1 -| PPARG
46. FBS -> STAT5A (dashed line)
47. STAT5A -> PPARG

Gene products (32): WNT10B, EBF1, SREBF1, CEBPA, CEBPB, MECOM, RORA, DDIT3, CREB1, IRF3, STAT5B, KLF15, KLF5, GATA2, TCF7L1, ZNF423, EGR2, GATA3, NR2F2, PPARG, NR1H3, CEBPD, CTNNA1, KLF4, RARA, FOXO1, STAT5A, TLE3, INS, NR3C1, IRF4, KLF2

Small molecules: FBS, cAMP, Glucocorticoids

This is the pathway: White fat cell differentiation
Organism: Homo sapiens. WikiPathways WP4149.
This pathway was inferred from Mus musculus pathway WP2872 (rev 90848)] with a 100.0% conversion rate.
Classified as: signaling pathway; white fat cell

The transcription factors involved in white fat cell differentiation are shown, specifically their pattern of activity from the preadipocyte to the adipocyte (fat cells) stage. Adipose tissue, composed of white and brown adipose tissue, is composed of adipocytes. This pathway is primarily studied to understand factors that contribute to obesity and diabetes. Transcriptional and hormonal regulators of adipocyte formation are indicated.

Diagram labels: Preadipocyte
Literature for components:
- TLE3: PMID 21459326
References:
- Rosen ED et al. (2000) Molecular regulation of adipogenesis. Annu Rev Cell Dev Biol. PMID 11031233
- Rosen ED et al. (2006) Adipocyte differentiation from the inside out. Nat Rev Mol Cell Biol. PMID 17139329
- Siersbæk R et al. (2012) Transcriptional networks and chromatin remodeling controlling adipogenesis. Trends Endocrinol Metab. PMID 22079269
- Gubelmann C et al. (2014) Identification of the transcription factor ZEB1 as a central component of the adipogenic gene regulatory network. Elife. PMID 25163748
- Villanueva CJ et al. (2011) TLE3 Is a Dual-Function Transcriptional Coregulator of Adipogenesis. Cell Metab. PMID 21459326